One subsystem of Koduru2022 - Lactobacillus salivarius ATCC 11741 (BioModels MODEL2210190008), a genome-scale metabolic model of Ligilactobacillus salivarius DSM 20555 = ATCC 11741: 156 reactions and 102 genes (part 2 of 2).

reaction | equation | compartment | EC | gene rule | PMID
phenyl lactate diffusion | Phenyl lactate [cytoplasm] → Phenyl lactate [extracellular] | several | - | - | -
phosphate transport via ABC system | ATP [cytoplasm] + H2O [cytoplasm] + Phosphate [extracellular] → ADP [cytoplasm] + H+ [cytoplasm] + 2 Phosphate [cytoplasm] | several | 3.6.3.27 | COBRAProtein382 [HMPREF0545_RS09735] and COBRAProtein382 [HMPREF0545_RS09735] and COBRAProtein381 [HMPREF0545_RS09730] and COBRAProtein380 [HMPREF0545_RS09725] and COBRAProtein379 [HMPREF0545_RS09720] and COBRAProtein378 [HMPREF0545_RS09715] and COBRAProtein377 [HMPREF0545_RS09710] | -
Pantothenate reversible transport via proton symport | H+ [extracellular] + (R)-Pantothenate [extracellular] ⇌ H+ [cytoplasm] + (R)-Pantothenate [cytoplasm] | several | - | - | -
diphosphate transport in via ABC system | ATP [cytoplasm] + H2O [cytoplasm] + Diphosphate [extracellular] → ADP [cytoplasm] + H+ [cytoplasm] + Phosphate [cytoplasm] + Diphosphate [cytoplasm] | several | - | COBRAProtein382 [HMPREF0545_RS09735] and COBRAProtein382 [HMPREF0545_RS09735] and COBRAProtein381 [HMPREF0545_RS09730] and COBRAProtein380 [HMPREF0545_RS09725] and COBRAProtein379 [HMPREF0545_RS09720] and COBRAProtein378 [HMPREF0545_RS09715] and COBRAProtein377 [HMPREF0545_RS09710] | -
L-proline transport in via proton symport | H+ [extracellular] + L-Proline [extracellular] → H+ [cytoplasm] + L-Proline [cytoplasm] | several | - | - | -
putrescine transport via ABC system | ATP [cytoplasm] + H2O [cytoplasm] + Putrescine [extracellular] → ADP [cytoplasm] + H+ [cytoplasm] + Phosphate [cytoplasm] + Putrescine [cytoplasm] | several | 3.6.3.31 | COBRAProtein417 [HMPREF0545_RS06550] and COBRAProtein418 [HMPREF0545_RS06555] and COBRAProtein419 [HMPREF0545_RS06560] and COBRAProtein420 [HMPREF0545_RS06565] | -
pyridoxamine transport | H+ [extracellular] + Pyridoxamine [extracellular] ⇌ H+ [cytoplasm] + Pyridoxamine [cytoplasm] | several | - | - | -
riboflavin transport in via proton symport | H+ [extracellular] + Riboflavin [extracellular] → H+ [cytoplasm] + Riboflavin [cytoplasm] | several | - | COBRAProtein425 [HMPREF0545_RS04750] | -
ribose transport in via proton symporter | H+ [extracellular] + D-Ribose [extracellular] → H+ [cytoplasm] + D-Ribose [cytoplasm] | several | - | COBRAProtein426 [HMPREF0545_RS08865] | -
D-sorbitol transport via PEP:Pyr PTS | Phosphoenolpyruvate [cytoplasm] + D-Sorbitol [extracellular] → Pyruvate [cytoplasm] + D-Sorbitol 6-phosphate [cytoplasm] | several | 2.7.1.69 | COBRAProtein437 [HMPREF0545_RS01545] and COBRAProtein13 [HMPREF0545_RS01730] and (COBRAProtein440 [HMPREF0545_RS05765] or COBRAProtein439 [HMPREF0545_RS01555]) and COBRAProtein438 [HMPREF0545_RS01550] | -
D serine transport inout via proton symport | H+ [extracellular] + D-Serine [extracellular] ⇌ H+ [cytoplasm] + D-Serine [cytoplasm] | several | - | COBRAProtein55 [HMPREF0545_RS09595] | -
L-serine transport in/out via proton symport | H+ [extracellular] + L-Serine [extracellular] ⇌ H+ [cytoplasm] + L-Serine [cytoplasm] | several | - | - | -
spermidine transport via ABC system | ATP [cytoplasm] + H2O [cytoplasm] + Spermidine [extracellular] → ADP [cytoplasm] + H+ [cytoplasm] + Phosphate [cytoplasm] + Spermidine [cytoplasm] | several | 3.6.3.31 | COBRAProtein417 [HMPREF0545_RS06550] and COBRAProtein418 [HMPREF0545_RS06555] and COBRAProtein419 [HMPREF0545_RS06560] and COBRAProtein420 [HMPREF0545_RS06565] | -
succinate transporter in/out via proton symport | H+ [extracellular] + Succinate [extracellular] ⇌ H+ [cytoplasm] + Succinate [cytoplasm] | several | - | - | -
sucrose transport via PEP:Pyr PTS | Phosphoenolpyruvate [cytoplasm] + Sucrose [extracellular] → Pyruvate [cytoplasm] + Sucrose 6-phosphate [cytoplasm] | several | 2.7.1.69 | COBRAProtein450 [HMPREF0545_RS06330] and COBRAProtein14 [HMPREF0545_RS01735] and COBRAProtein13 [HMPREF0545_RS01730] | -
thiamine transport via ABC system | ATP [cytoplasm] + H2O [cytoplasm] + Thiamin [extracellular] → ADP [cytoplasm] + H+ [cytoplasm] + Phosphate [cytoplasm] + Thiamin [cytoplasm] | several | - | - | -
thymidine transport in via proton symport | H+ [extracellular] + Thymidine [extracellular] → H+ [cytoplasm] + Thymidine [cytoplasm] | several | - | COBRAProtein456 [HMPREF0545_RS08735] | -
L-threonine transport in via proton symport | H+ [extracellular] + L-Threonine [extracellular] → H+ [cytoplasm] + L-Threonine [cytoplasm] | several | - | - | -
trehalose transport via PEP:Pyr PTS | Phosphoenolpyruvate [cytoplasm] + Trehalose [extracellular] → Pyruvate [cytoplasm] + alpha,alpha'-Trehalose 6-phosphate [cytoplasm] | several | 2.7.1.69 | COBRAProtein465 [HMPREF0545_RS08005] and COBRAProtein14 [HMPREF0545_RS01735] and COBRAProtein13 [HMPREF0545_RS01730] | -
L-tryptophan transport in/out via proton symport | H+ [extracellular] + L-Tryptophan [extracellular] ⇌ H+ [cytoplasm] + L-Tryptophan [cytoplasm] | several | - | - | -
L-tyrosine transport in/out via proton symport | H+ [extracellular] + L-Tyrosine [extracellular] ⇌ H+ [cytoplasm] + L-Tyrosine [cytoplasm] | several | - | - | -
uracil transport in via proton symport | H+ [extracellular] + Uracil [extracellular] → H+ [cytoplasm] + Uracil [cytoplasm] | several | - | COBRAProtein486 [HMPREF0545_RS04210] | -
L-valine transport via ABC system | ATP [cytoplasm] + H2O [cytoplasm] + L-Valine [extracellular] → ADP [cytoplasm] + H+ [cytoplasm] + Phosphate [cytoplasm] + L-Valine [cytoplasm] | several | - | COBRAProtein45 [HMPREF0545_RS03325] and COBRAProtein104 [HMPREF0545_RS07865] | -
L-valine transport in/out via proton symport | H+ [extracellular] + L-Valine [extracellular] ⇌ H+ [cytoplasm] + L-Valine [cytoplasm] | several | - | COBRAProtein281 [HMPREF0545_RS08130] or COBRAProtein280 [HMPREF0545_RS07365] or COBRAProtein278 [HMPREF0545_RS07315] or COBRAProtein279 [HMPREF0545_RS07320] | -
xanthine transport in via proton symport | H+ [extracellular] + Xanthine [extracellular] → H+ [cytoplasm] + Xanthine [cytoplasm] | several | - | COBRAProtein489 [HMPREF0545_RS09345] | -
zinc transport in via ABC system | ATP [cytoplasm] + H2O [cytoplasm] + Zinc [extracellular] → ADP [cytoplasm] + H+ [cytoplasm] + Phosphate [cytoplasm] + Zinc [cytoplasm] | several | - | COBRAProtein320 [HMPREF0545_RS07605] | -
pyridoxal transport | H+ [extracellular] + Pyridoxal [extracellular] ⇌ H+ [cytoplasm] + Pyridoxal [cytoplasm] | several | - | - | -
arbutin transport via PEP Pyr PTS | Arbutin [extracellular] + Phosphoenolpyruvate [cytoplasm] → Arbutin 6-phosphate [cytoplasm] + Pyruvate [cytoplasm] | several | 2.7.1.69 | COBRAProtein13 [HMPREF0545_RS01730] | - Closed in the default model.
D glucosamine transport via PEP Pyr PTS | D-Glucosamine [extracellular] + Phosphoenolpyruvate [cytoplasm] → D-Glucosamine 6-phosphate [cytoplasm] + Pyruvate [cytoplasm] | several | 2.7.1.69 | COBRAProtein13 [HMPREF0545_RS01730] | - Closed in the default model.
Sodium proton antiport | H+ [cytoplasm] + Sodium [extracellular] ⇌ H+ [extracellular] + Sodium [cytoplasm] | several | - | COBRAProtein527 [HMPREF0545_RS07890] or COBRAProtein525 [HMPREF0545_RS04720] or COBRAProtein526 [HMPREF0545_RS07400] or COBRAProtein524 [HMPREF0545_RS04365] | -
manganese transport in via proton symport | H+ [extracellular] + Mn2+ [extracellular] → H+ [cytoplasm] + Mn2+ [cytoplasm] | several | - | COBRAProtein528 [HMPREF0545_RS04610] | -
Transport of a ketoglutarate extracellular | 2-Oxoglutarate [extracellular] + H+ [extracellular] ⇌ 2-Oxoglutarate [cytoplasm] + H+ [cytoplasm] | several | - | COBRAProtein529 [HMPREF0545_RS09260] | -
Potassium transport | Potassium [extracellular] ⇌ Potassium [cytoplasm] | several | - | COBRAProtein531 [HMPREF0545_RS02770] | -
L-arabinoase extracellular transport | L-Arabinose [extracellular] ⇌ L-Arabinose [cytoplasm] | several | - | COBRAProtein552 [HMPREF0545_RS04315] | -
L-arginine transport via ABC system | L-Arginine [extracellular] + ATP [cytoplasm] + H2O [cytoplasm] → ADP [cytoplasm] + L-Arginine [cytoplasm] + H+ [cytoplasm] + Phosphate [cytoplasm] | several | 3.6.3.21 | COBRAProtein553 [HMPREF0545_RS07425] and COBRAProtein104 [HMPREF0545_RS07865] and COBRAProtein555 [HMPREF0545_RS07435] and COBRAProtein554 [HMPREF0545_RS07430] | -
D galactose transport in via proton symport | D-Galactose [extracellular] + H+ [extracellular] → D-Galactose [cytoplasm] + H+ [cytoplasm] | several | - | COBRAProtein288 [HMPREF0545_RS01785] | -
D-methionine ABC transporter ATPase | ATP [cytoplasm] + H2O [cytoplasm] + D-Methionine [extracellular] → ADP [cytoplasm] + H+ [cytoplasm] + D-Methionine [cytoplasm] + Phosphate [cytoplasm] | several | - | COBRAProtein559 [HMPREF0545_RS06650] and COBRAProtein558 [HMPREF0545_RS06645] | -
L-methionine transport via ABC system | ATP [cytoplasm] + H2O [cytoplasm] + L-Methionine [extracellular] → ADP [cytoplasm] + H+ [cytoplasm] + L-Methionine [cytoplasm] + Phosphate [cytoplasm] | several | - | COBRAProtein559 [HMPREF0545_RS06650] and COBRAProtein558 [HMPREF0545_RS06645] and COBRAProtein560 [HMPREF0545_RS06690] | -
Acetoin ABC transporter | (R)-Acetoin [extracellular] + ATP [cytoplasm] + H2O [cytoplasm] → (R)-Acetoin [cytoplasm] + ADP [cytoplasm] + H+ [cytoplasm] + Phosphate [cytoplasm] | several | - | COBRAProtein561 [HMPREF0545_RS07470] | -
arabinose ABC transporter permease | L-Arabinose [extracellular] + ATP [cytoplasm] + H2O [cytoplasm] → ADP [cytoplasm] + L-Arabinose [cytoplasm] + H+ [cytoplasm] + Phosphate [cytoplasm] | several | - | COBRAProtein568 [HMPREF0545_RS06575] | -
vitamin C permease | L-Ascorbate [extracellular] + H+ [extracellular] → L-Ascorbate [cytoplasm] + H+ [cytoplasm] | several | - | COBRAProtein267 [HMPREF0545_RS01965] | -
Cyanate permease | Cyanate [extracellular] → Cyanate [cytoplasm] | several | - | COBRAProtein569 [HMPREF0545_RS05980] | -
D-fructose transport via PEP:Pyr PTS (f6p generating) | D-Fructose [extracellular] + Phosphoenolpyruvate [cytoplasm] → D-Fructose 6-phosphate [cytoplasm] + Pyruvate [cytoplasm] | several | 2.7.1.69 | COBRAProtein522 [HMPREF0545_RS07050] or (COBRAProtein520 [HMPREF0545_RS06445] and COBRAProtein576 [HMPREF0545_RS03690]) | -
D-glucose permease | D-Glucose [extracellular] + H+ [extracellular] → D-Glucose [cytoplasm] + H+ [cytoplasm] | several | - | COBRAProtein426 [HMPREF0545_RS08865] | -
glycerol uptake facilitator related permease | Glycerol [extracellular] + H+ [extracellular] → Glycerol [cytoplasm] + H+ [cytoplasm] | several | - | COBRAProtein254 [HMPREF0545_RS06545] | -
Maltose transporter | H+ [extracellular] + Maltose [extracellular] → H+ [cytoplasm] + Maltose [cytoplasm] | several | - | COBRAProtein579 [HMPREF0545_RS09475] | -
Na+/malate symporter | L-Malate [extracellular] + Sodium [extracellular] → L-Malate [cytoplasm] + Sodium [cytoplasm] | several | - | COBRAProtein301 [HMPREF0545_RS06240] | -
Molybdenum transport via ABC system | Molybdenum [extracellular] + ATP [cytoplasm] + H2O [cytoplasm] → Molybdenum [cytoplasm] + ADP [cytoplasm] + H+ [cytoplasm] + Phosphate [cytoplasm] | several | - | COBRAProtein318 [HMPREF0545_RS07540] and COBRAProtein570 [HMPREF0545_RS07105] | -
ammonia permease | H+ [extracellular] + Ammonium [extracellular] → H+ [cytoplasm] + Ammonium [cytoplasm] | several | - | COBRAProtein335 [HMPREF0545_RS02205] | -
Nickel transport via ABC system | Nickel [extracellular] + ATP [cytoplasm] + H2O [cytoplasm] → Nickel [cytoplasm] + ADP [cytoplasm] + H+ [cytoplasm] + Phosphate [cytoplasm] | several | - | COBRAProtein582 [HMPREF0545_RS07145] or (COBRAProtein318 [HMPREF0545_RS07540] and COBRAProtein570 [HMPREF0545_RS07105]) | -
ribose ABC transporter permease | ATP [cytoplasm] + H2O [cytoplasm] + D-Ribose [extracellular] → ADP [cytoplasm] + H+ [cytoplasm] + Phosphate [cytoplasm] + D-Ribose [cytoplasm] | several | 3.6.3.17 | COBRAProtein568 [HMPREF0545_RS06575] | -
xylose ABC transporter permease | ATP [cytoplasm] + H2O [cytoplasm] + D-Xylose [extracellular] → ADP [cytoplasm] + H+ [cytoplasm] + Phosphate [cytoplasm] + D-Xylose [cytoplasm] | several | - | COBRAProtein586 [HMPREF0545_RS06580] | -
Zn cation transporter | Zinc [extracellular] → Zinc [cytoplasm] | several | - | COBRAProtein574 [HMPREF0545_RS02295] | -
Propionate transport, diffusion | Propionate (n-C3:0) [cytoplasm] ⇌ Propionate (n-C3:0) [extracellular] | several | - | - | -
H2O2 diffusion, extracellular | Hydrogen peroxide [extracellular] ⇌ Hydrogen peroxide [cytoplasm] | several | - | - | -
Stachyose transport | H+ [extracellular] + Stachyose [extracellular] → H+ [cytoplasm] + Stachyose [cytoplasm] | several | - | COBRAProtein288 [HMPREF0545_RS01785] | -
Galactosylglycerol transport | Galactosylglycerol [extracellular] + H+ [extracellular] → Galactosylglycerol [cytoplasm] + H+ [cytoplasm] | several | - | COBRAProtein288 [HMPREF0545_RS01785] | -
Galactosylinositol transport | 1 alpha D Galactosyl myo inositol [extracellular] + H+ [extracellular] → 1 alpha D Galactosyl myo inositol [cytoplasm] + H+ [cytoplasm] | several | - | COBRAProtein288 [HMPREF0545_RS01785] | -
Epimelibiose transport | Epimelibiose [extracellular] + H+ [extracellular] → Epimelibiose [cytoplasm] + H+ [cytoplasm] | several | - | COBRAProtein288 [HMPREF0545_RS01785] | -
(R,R)-butanediol transport in/out via diffusion reversible | (R,R)-2,3-Butanediol [extracellular] → (R,R)-2,3-Butanediol [cytoplasm] | several | - | - | -
Starch transport via proton symport | H+ [extracellular] + Starch [extracellular] → H+ [cytoplasm] + Starch [cytoplasm] | several | - | COBRAProtein579 [HMPREF0545_RS09475] | -
Kestose transport via PTS system | Kestose (2 fru, 1 glc inulin-type fructo-oligosaccharide) [extracellular] + Phosphoenolpyruvate [cytoplasm] → Kestose 6 phosphate [cytoplasm] + Pyruvate [cytoplasm] | several | 2.7.1.69 | COBRAProtein450 [HMPREF0545_RS06330] and COBRAProtein14 [HMPREF0545_RS01735] and COBRAProtein13 [HMPREF0545_RS01730] | -
methanethiol diffusion | Methanethiol [cytoplasm] ⇌ Methanethiol [extracellular] | several | - | - | -
Glycoaldehydye reversible transport | Glycolaldehyde [cytoplasm] ⇌ Glycolaldehyde [extracellular] | several | - | - | -
Mannitol transport, diffusion | D-Mannitol [cytoplasm] → D-Mannitol [extracellular] | several | - | - | -
mannitol transport via PEP:Pyr PTS | D-Mannitol [extracellular] + Phosphoenolpyruvate [cytoplasm] → D-Mannitol 1-phosphate [cytoplasm] + Pyruvate [cytoplasm] | several | 2.7.1.69 | COBRAProtein321 [HMPREF0545_RS07450] and COBRAProtein322 [HMPREF0545_RS07455] and COBRAProtein14 [HMPREF0545_RS01735] and COBRAProtein13 [HMPREF0545_RS01730] | -
Rhamnose transport | L-Rhamnose [extracellular] → L-Rhamnose [cytoplasm] | several | - | - | -
Raffinose transport in via symport | H+ [extracellular] + Raffinose [extracellular] → H+ [cytoplasm] + Raffinose [cytoplasm] | several | - | COBRAProtein288 [HMPREF0545_RS01785] | -
Mannotriose transport in via symport | H+ [extracellular] + Mannotriose (beta-1,4) [extracellular] → H+ [cytoplasm] + Mannotriose (beta-1,4) [cytoplasm] | several | - | COBRAProtein288 [HMPREF0545_RS01785] | -
cobalt Co2 transport via diffusion | Co2+ [cytoplasm] ⇌ Co2+ [extracellular] | several | - | - | -
Cobalt transport via ABC system | Co2+ [extracellular] + ATP [cytoplasm] + H2O [cytoplasm] → Co2+ [cytoplasm] + ADP [cytoplasm] + H+ [cytoplasm] + Phosphate [cytoplasm] | several | - | (COBRAProtein573 [HMPREF0545_RS08540] and COBRAProtein572 [HMPREF0545_RS08535] and COBRAProtein571 [HMPREF0545_RS08530]) or COBRAProtein570 [HMPREF0545_RS07105] | -
Co cation transporter | Co2+ [extracellular] → Co2+ [cytoplasm] | several | - | COBRAProtein574 [HMPREF0545_RS02295] or COBRAProtein530 [HMPREF0545_RS04360] | -
Magnesium transport | Magnesium [cytoplasm] ⇌ Magnesium [extracellular] | several | - | COBRAProtein530 [HMPREF0545_RS04360] | -
Mg cation transporter | Magnesium [extracellular] → Magnesium [cytoplasm] | several | - | COBRAProtein574 [HMPREF0545_RS02295] or COBRAProtein530 [HMPREF0545_RS04360] | -

Subsystem: Transport reactions